A KEGG ortholog group

## Functional classification
- KEGG Orthology (KO) > Brite Hierarchies > Viral protein families > Viral proteins
- Viral proteins > dsDNA viruses > Poxviridae

The ortholog described above: Poxviridae mRNA-decapping protein
KEGG ortholog K26531
Symbol: D9R
EC: 3.1.3.-

## References
- Niles EG et al. Nucleotide sequence and genetic map of the 16-kb vaccinia virus HindIII D fragment. Virology 153:96-112 (1986) PMID:3739227
- Parrish S and Moss B. Characterization of a second vaccinia virus mRNA-decapping enzyme conserved in poxviruses. J Virol 81:12973-8 (2007) doi:10.1128/JVI.01668-07
